Causal activity model. Organism: Saccharomyces cerevisiae S288C.

1. proline dehydrogenase activity, enabled by PUT1 [automatically integrated combinatorial: GO_REF:0000123]
   quinone + L-proline zwitterion => hydron + (S)-1-pyrroline-5-carboxylate + hydroquinone [GO_REF:0000123]
   occurs in: cytosol [GO_REF:0000123]
   part of: L-proline catabolic process [GO_REF:0000123]
   is causally upstream of step 3 (PUT2 L-glutamate gamma-semialdehyde dehydrogenase (NAD+) activity) [automatically integrated combinatorial: GO_REF:0000123]
2. 
   water + hydron + (S)-1-pyrroline-5-carboxylate => L-glutamic 5-semialdehyde zwitterion [GO_REF:0000123]
   occurs in: cytosol [GO_REF:0000123]
   part of: L-proline catabolic process [GO_REF:0000123]
3. L-glutamate gamma-semialdehyde dehydrogenase (NAD+) activity, enabled by PUT2 [automatically integrated combinatorial: GO_REF:0000123]
   water + NAD(1-) + L-glutamic 5-semialdehyde zwitterion => hydron + L-glutamate(1-) + NADH(2-) [GO_REF:0000123]
   occurs in: cytosol [GO_REF:0000123]
   part of: L-proline catabolic process [GO_REF:0000123]

Gene products: PUT1, PUT2

Model: L-proline degradation